GDP-L-fucose biosynthesis I (from GDP-D-mannose)
Source: HumanCyc, through Pathway Commons. Organism: Homo sapiens.
Pathway Commons derived these pairs by rule from the database's reactions. Any PMIDs belong to those reactions, and may not test the pair.

Network:
GDP-alpha-D-mannose(2-) is consumed under control of GMDS [PMID 9525924, 9603974, 23922970].
GDP-alpha-D-mannose(2-) is used to produce GDP-4-dehydro-6-deoxy-alpha-D-mannose(2-).
GDP-4-dehydro-6-deoxy-alpha-D-mannose(2-) is used to produce GDP-4-dehydro-beta-L-fucose.
GDP-4-dehydro-beta-L-fucose is used to produce GDP-beta-L-fucose(2-).
GMDS controls production of GDP-4-dehydro-6-deoxy-alpha-D-mannose(2-).

Genes (1): GMDS
Small molecules (4): GDP-4-dehydro-6-deoxy-alpha-D-mannose(2-); GDP-4-dehydro-beta-L-fucose; GDP-alpha-D-mannose(2-); GDP-beta-L-fucose(2-)